arginine-fifty homeobox
KEGG ortholog K24892
Symbol: ARGFX

Functional classification:
KEGG Orthology (KO) > Brite Hierarchies > Protein families: genetic information processing > Transcription factors
Transcription factors > Eukaryotic type > Helix-turn-helix > Homeo domain Paired-related

Genes in model organisms:
Homo sapiens (human): ARGFX

References:
Booth HA and Holland PW. Annotation, nomenclature and evolution of four novel homeobox genes expressed in the human germ line. Gene 387:7-14 (2007) PMID:17005330
